EC 2.7.1.59: N-acetylglucosamine kinase

Other names: GlcNAc kinase
Class: Transferases (EC 2.-.-.-) > Transferring phosphorus-containing groups (EC 2.7.-.-) > Phosphotransferases with an alcohol group as acceptor (EC 2.7.1.-)
Reaction catalysed:
- N-acetyl-D-glucosamine + ATP = N-acetyl-D-glucosamine 6-phosphate + ADP + H(+)
Rhea reactions: N-acetyl-D-glucosamine + ATP = N-acetyl-D-glucosamine 6-phosphate + ADP + H(+) (RHEA:17417)
Comments:
- The bacterial enzyme also acts on D-glucose.
Cofactors recorded on its proteins: Mg(2+) (2), Mn(2+) (1), Co(2+) (1)
Pathways recorded on its proteins:
- Cell wall biogenesis; peptidoglycan recycling (69)
- Amino-sugar metabolism; N-acetylneuraminate degradation (5)
- Carbohydrate metabolism; hexose metabolism (1)
- Carbohydrate degradation; glycolysis; D-glyceraldehyde 3-phosphate and glycerone phosphate from D-glucose (1)

Swiss-Prot proteins (78 in 78 organisms):
- Aliivibrio fischeri (strain ATCC 700601 / ES114) (Vibrio fischeri): nagK (Q5E4Z3)
- Aliivibrio fischeri (strain MJ11) (Vibrio fischeri): nagK (B5FEF2)
- Aliivibrio salmonicida (strain LFI1238) (Vibrio salmonicida (strain LFI1238)): nagK (B6EKQ4)
- Bos taurus (Bovine): NAGK (Q3SZM9)
- Candida albicans (strain SC5314 / ATCC MYA-2876) (Yeast): HXK1 (Q59RW5)
- Citrobacter koseri (strain ATCC BAA-895 / CDC 4225-83 / SGSC4696): nagK (A8AHU6)
- Clostridium acetobutylicum (strain ATCC 824 / DSM 792 / JCM 1419 / IAM 19013 / LMG 5710 / NBRC 13948 / NRRL B-527 / VKM B-1787 / 2291 / W): murK (Q97ML3)
- Dictyostelium discoideum (Social amoeba): nagk (Q54PM7)
- Erwinia tasmaniensis (strain DSM 17950 / CFBP 7177 / CIP 109463 / NCPPB 4357 / Et1/99): nagK (B2VDQ9)
- Escherichia coli (strain 55989 / EAEC): nagK (B7LG53)
- Escherichia coli (strain ATCC 8739 / DSM 1576 / NBRC 3972 / NCIMB 8545 / WDCM 00012 / Crooks): nagK (B1IUE6)
- Escherichia coli (strain K12 / DH10B): nagK (B1XA29)
- Escherichia coli (strain K12 / MC4100 / BW2952): nagK (C4ZS59)
- Escherichia coli (strain K12): nagK (P75959)
- Escherichia coli (strain SE11): nagK (B6I9J7)
- Escherichia coli (strain SMS-3-5 / SECEC): nagK (B1LI25)
- Escherichia coli (strain UTI89 / UPEC): nagK (Q1RD35)
- Escherichia coli O127:H6 (strain E2348/69 / EPEC): nagK (B7UPY3)
- Escherichia coli O139:H28 (strain E24377A / ETEC): nagK (A7ZKM3)
- Escherichia coli O157:H7: nagK (Q8X8E1)
- Escherichia coli O157:H7 (strain EC4115 / EHEC): nagK (B5YWJ2)
- Escherichia coli O17:K52:H18 (strain UMN026 / ExPEC): nagK (B7NAZ7)
- Escherichia coli O1:K1 / APEC: nagK (A1AA13)
- Escherichia coli O45:K1 (strain S88 / ExPEC): nagK (B7MJA6)
- Escherichia coli O6:H1 (strain CFT073 / ATCC 700928 / UPEC): nagK (Q8FIM5)
- Escherichia coli O6:K15:H31 (strain 536 / UPEC): nagK (Q0TIV5)
- Escherichia coli O7:K1 (strain IAI39 / ExPEC): nagK (B7NKG0)
- Escherichia coli O8 (strain IAI1): nagK (B7LX53)
- Escherichia coli O81 (strain ED1a): nagK (B7MTP9)
- Escherichia coli O9:H4 (strain HS): nagK (A7ZZ76)
- Escherichia fergusonii (strain ATCC 35469 / DSM 13698 / CCUG 18766 / IAM 14443 / JCM 21226 / LMG 7866 / NBRC 102419 / NCTC 12128 / CDC 0568-73): nagK (B7LPQ4)
- Haemophilus influenzae (strain 86-028NP): nagK (Q4QP08)
- Haemophilus influenzae (strain ATCC 51907 / DSM 11121 / KW20 / Rd): nagK (P44554)
- Histophilus somni (strain 129Pt) (Haemophilus somnus): nagK (Q0I4A5)
- Homo sapiens (Human): NAGK (Q9UJ70)
- Mannheimia succiniciproducens (strain KCTC 0769BP / MBEL55E): nagK (Q65SC6)
- Mesocricetus auratus (Golden hamster): NAGK (P86200)
- Mus musculus (Mouse): Nagk (Q9QZ08)
- Pasteurella multocida (strain Pm70): nagK (Q9CMX5)
- Pectobacterium atrosepticum (strain SCRI 1043 / ATCC BAA-672) (Erwinia carotovora subsp. atroseptica): nagK (Q6D662)
- Pectobacterium carotovorum subsp. carotovorum (strain PC1): nagK (C6DKQ4)
- Photobacterium profundum (strain SS9): nagK (Q6LRC2)
- Rattus norvegicus (Rat): Nagk (P81799)
- Saccharomyces cerevisiae (strain ATCC 204508 / S288c) (Baker's yeast): NGK1 (Q06204)
- Salmonella agona (strain SL483): nagK (B5F8D3)
- Salmonella arizonae (strain ATCC BAA-731 / CDC346-86 / RSK2980): nagK (A9MG95)
- Salmonella choleraesuis (strain SC-B67): nagK (Q57QD5)
- Salmonella dublin (strain CT_02021853): nagK (B5FK86)
- Salmonella enteritidis PT4 (strain P125109): nagK (B5QXB6)
- Salmonella gallinarum (strain 287/91 / NCTC 13346): nagK (B5RB82)
- Salmonella heidelberg (strain SL476): nagK (B4TFJ6)
- Salmonella newport (strain SL254): nagK (B4T3Q8)
- Salmonella paratyphi A (strain AKU_12601): nagK (B5BAF5)
- Salmonella paratyphi A (strain ATCC 9150 / SARB42): nagK (Q5PGR8)
- Salmonella paratyphi B (strain ATCC BAA-1250 / SPB7): nagK (A9N4M6)
- Salmonella paratyphi C (strain RKS4594): nagK (C0Q772)
- Salmonella schwarzengrund (strain CVM19633): nagK (B4TTJ1)
- Salmonella typhi: nagK (Q8Z7H9)
- Salmonella typhimurium (strain LT2 / SGSC1412 / ATCC 700720): nagK (Q8ZPZ9)
- Shewanella sp. (strain ANA-3): agaK (A0KYQ6)
- Shigella boydii serotype 4 (strain Sb227): nagK (Q31ZH6)
- Shigella dysenteriae serotype 1 (strain Sd197): nagK (Q32EX9)
- Shigella flexneri: nagK (Q83RR9)
- Shigella flexneri serotype 5b (strain 8401): nagK (Q0T5R7)
- Shigella sonnei (strain Ss046): nagK (Q3Z2Z8)
- Vibrio atlanticus (strain LGP32) (Vibrio splendidus (strain Mel32)): nagK (B7VNU4)
- Vibrio cholerae serotype O1 (strain ATCC 39315 / El Tor Inaba N16961): nagK (Q9KRV2)
- Vibrio parahaemolyticus serotype O3:K6 (strain RIMD 2210633): nagK (Q87PK8)
- Vibrio vulnificus (strain CMCP6): nagK (Q8D9M7)
- Vibrio vulnificus (strain YJ016): nagK (Q7MKQ9)
- Yersinia enterocolitica serotype O:8 / biotype 1B (strain NCTC 13174 / 8081): nagK (A1JL75)
- Yersinia pestis: nagK (Q0WGE8)
- Yersinia pestis bv. Antiqua (strain Antiqua): nagK (Q1C6R0)
- Yersinia pestis bv. Antiqua (strain Nepal516): nagK (Q1CI48)
- Yersinia pseudotuberculosis serotype I (strain IP32953): nagK (Q669P5)
- Yersinia pseudotuberculosis serotype IB (strain PB1/+): nagK (B2K721)
- Yersinia pseudotuberculosis serotype O:1b (strain IP 31758): nagK (A7FH52)
- Yersinia pseudotuberculosis serotype O:3 (strain YPIII): nagK (B1JI57)
